Organism: Solibacter usitatus (strain Ellin6076)

Sub-pathway: L-homocysteine from S-adenosyl-L-homocysteine
Step 1 of 1: Adenosylhomocysteinase, gene ahcY (Acid_5273), UniProt Q01VU1, EC 3.13.2.1
  S-adenosyl-L-homocysteine + H2O = L-homocysteine + adenosine [RHEA:21708]
  Cofactors: NAD(+)
  Location: Cytoplasm
  Function: May play a key role in the regulation of the intracellular concentration of adenosylhomocysteine.
  Evidence for the pathway: by sequence model

Pathway: L-homocysteine biosynthesis (amino-acid biosynthesis) in Solibacter usitatus (strain Ellin6076).
